RHEA:28046: phosphate propanoyltransferase

Enzyme classification: EC 2.3.1.222, phosphate propanoyltransferase
Equation: propanoyl-CoA + phosphate = propanoyl phosphate + CoA
Left side:
- propanoyl-CoA [propionyl-CoA(4−)]: CHEBI:57392; formula C24H36N7O17P3S, charge -4; SMILES CCC(=O)SCCNC(=O)CCNC(=O)[C@H](O)C(C)(C)COP(=O)([O-])OP(=O)([O-])OC[C@H]1O[C@@H](n2cnc3c(N)ncnc32)[C@H](O)[C@@H]1OP(=O)([O-])[O-]
- phosphate [hydrogenphosphate]: CHEBI:43474; formula HO4P, charge -2; SMILES O=P([O-])([O-])O
Right side:
- propanoyl phosphate [propanoyl phosphate(2−)]: CHEBI:58933; formula C3H5O5P, charge -2; SMILES CCC(=O)OP(=O)([O-])[O-]
- CoA [coenzyme A(4−)]: CHEBI:57287; formula C21H32N7O16P3S, charge -4; SMILES CC(C)(COP(=O)([O-])OP(=O)([O-])OC[C@H]1O[C@@H](n2cnc3c(N)ncnc32)[C@H](O)[C@@H]1OP(=O)([O-])[O-])[C@@H](O)C(=O)NCCC(=O)NCCS
Reaction SMILES (left to right): CCC(=O)SCCNC(=O)CCNC(=O)[C@H](O)C(C)(C)COP(=O)([O-])OP(=O)([O-])OC[C@H]1O[C@@H](N2C=NC3=C2N=CN=C3N)[C@H](O)[C@@H]1OP(=O)([O-])[O-].O=P([O-])([O-])O>>CCC(=O)OP(=O)([O-])[O-].CC(C)(COP(=O)([O-])OP(=O)([O-])OC[C@H]1O[C@@H](N2C=NC3=C2N=CN=C3N)[C@H](O)[C@@H]1OP(=O)([O-])[O-])[C@@H](O)C(=O)NCCC(=O)NCCS
Status: approved, chemically balanced.
Cross-references: EcoCyc PTAALT-RXN; MetaCyc PTAALT-RXN; KEGG R00921

Enzymes curated in Swiss-Prot (24 proteins, 23 organisms):
- Planctopirus limnophila (strain ATCC 43296 / DSM 3776 / IFAM 1008 / Mu 290) (Planctomyces limnophilus): pduL, Phosphate propanoyltransferase (D5SXM0; experimental; PMID:26959993)
- Rhodopseudomonas palustris (strain BisB18): pduL, Phosphate propanoyltransferase (Q21A54; physiological direction right-to-left; experimental; PMID:26959993)
- Salmonella typhimurium (strain LT2 / SGSC1412 / ATCC 700720): pta, Phosphate acetyltransferase (Q8ZND6; curator inference; PMID:12700259); pduL, Phosphate propanoyltransferase (Q9XDN5; physiological direction left-to-right and right-to-left; experimental; PMID:17158662, PMID:26959993)
- Alkaliphilus metalliredigens (strain QYMF): pduL, Phosphate propanoyltransferase (A6TJX7; by similarity)
- Citrobacter freundii: pduL, Phosphate propanoyltransferase (B1VB71; by similarity)
- Citrobacter koseri (strain ATCC BAA-895 / CDC 4225-83 / SGSC4696): pduL, Phosphate propanoyltransferase (A8AEM8; by similarity)
- Citrobacter rodentium (strain ICC168) (Citrobacter freundii biotype 4280): pduL, Phosphate propanoyltransferase (D2TPR5; by similarity)
- Clostridioides difficile (strain 630) (Peptoclostridium difficile): pduL, Phosphate propanoyltransferase (Q187N2; by similarity)
- Clostridium novyi (strain NT): pduL, Phosphate propanoyltransferase (A0Q2W0; by similarity)
- Enterococcus faecalis (strain ATCC 700802 / V583): pduL, Phosphate propanoyltransferase (Q834M4; by similarity)
- Escherichia fergusonii (strain ATCC 35469 / DSM 13698 / CCUG 18766 / IAM 14443 / JCM 21226 / LMG 7866 / NBRC 102419 / NCTC 12128 / CDC 0568-73): pduL, Phosphate propanoyltransferase (B7LTW5; by similarity)
- Klebsiella pneumoniae subsp. pneumoniae (strain ATCC 700721 / MGH 78578): pduL, Phosphate propanoyltransferase (A6TDD9; by similarity)
- Lachnoclostridium phytofermentans (strain ATCC 700394 / DSM 18823 / ISDg) (Clostridium phytofermentans): pduL, Phosphate propanoyltransferase (A9KN62; by similarity)
- Leptotrichia buccalis (strain ATCC 14201 / DSM 1135 / JCM 12969 / NCTC 10249 / C-1013-b): pduL, Phosphate propanoyltransferase (C7NCT6; by similarity)
- Levilactobacillus brevis (strain ATCC 367 / BCRC 12310 / CIP 105137 / JCM 1170 / LMG 11437 / NCIMB 947 / NCTC 947) (Lactobacillus brevis): pduL, Phosphate propanoyltransferase (Q03Q37; by similarity)
- Limosilactobacillus reuteri (strain DSM 20016) (Lactobacillus reuteri): pduL, Phosphate propanoyltransferase (A5VMA5; by similarity)
- Listeria monocytogenes serovar 1/2a (strain ATCC BAA-679 / EGD-e): pduL, Phosphate propanoyltransferase (Q8Y7T9; by similarity)
- Priestia megaterium (strain DSM 319 / IMG 1521) (Bacillus megaterium): pduL, Phosphate propanoyltransferase (D5DKA5; by similarity)
- Rhodobacter capsulatus (strain ATCC BAA-309 / NBRC 16581 / SB1003): pduL, Phosphate propanoyltransferase (D5AKU6; by similarity)
- Salmonella arizonae (strain ATCC BAA-731 / CDC346-86 / RSK2980): pduL, Phosphate propanoyltransferase (A9MLP6; by similarity)
- Sebaldella termitidis (strain ATCC 33386 / NCTC 11300): pduL, Phosphate propanoyltransferase (D1AFM9; by similarity)
- Shewanella putrefaciens (strain CN-32 / ATCC BAA-453): pduL, Phosphate propanoyltransferase (A4Y1V6; by similarity)
- Thermotoga maritima (strain ATCC 43589 / DSM 3109 / JCM 10099 / NBRC 100826 / MSB8): pduL, Phosphate propanoyltransferase (Q9WYK8; by similarity)

Literature: PMID:17158662
